Automatic matches of the figure's words to Homo sapiens gene names (unchecked): ADRB2, CHRM3, PLN, NOS3, CHRM2, HTR2A, FLT3, INSR, KDR, INS, VEGFA, GSK3B, GRB2, RXRA, NR4A1, BCL2, IKBKB, CHUK, TRAF6, TNF, TRADD, CASP3, JUND, ATR

Caption: Distribution of partial targets of ATR and CR on the compressed pathway.
Paper: Enhancing and Complementary Mechanisms of Synergistic Action of Acori Tatarinowii Rhizoma and Codonopsis Radix for Alzheimer's Disease Based on Systems Pharmacology. Shengwei Liu, et al. Evid Based Complement Alternat Med. 2020;2020:6317230. PMC7334796, F6
Pathway figure: Distribution of partial targets of ATR and CR on the compressed pathway
